Tubb3: innate immunity interactions
Curated in InnateDB. Organism: Mus musculus.

Complex of 9 interactors (physical association). pull down, B cell, B-lymphoma cell line, PMID 21186367